Regulon: CopR regulon
Organism: Streptococcus agalactiae 2603V/R
Source: RegPrecise 3
Regulator type: Transcription factor
Regulation mode: repressor
Size: 3 genes in 1 operons
Method: comparative genomics reconstruction; positions are relative to the first gene's start codon
Biological process: Copper homeostasis
Effector: Copper ion, (Cu2+)
Regulator family: CopY
Regulator locus tag: SAG1264
Regulog: CopR - Streptococcaceae

Regulated operons:
Operon copR-copA-copZ
  Sites: CGGTTTACAAATGTAGATTT at -66 (score 5.8); TGGTTTACAAACGTAAATCG at -34 (score 5.3)
  copR (SAG0384): Copper transport transcriptional regulator CopR, CopY family
  copA (SAG0385): Copper-translocating P-type ATPase (EC 3.6.3.4)
  copZ (SAG0386): Copper chaperone
